ModelSEED biochemistry: compounds

apo-L-cysteinyl(84)-[allophycocyanin beta-subunit] (cpd42106): reaction: phycocyanobilin-L-cysteinyl(84)-[allophycocyanin beta-subunit] <=> (2R,3E)-phycocyanobilin + apo-L-cysteinyl(84)-[allophycocyanin beta-subunit] (rxn52097)
apo-L-cysteinyl(84)-[C-phycoerythrin beta-subunit] (cpd42107): reaction: phycoerythrobilin-L-cysteinyl(84)-[C-phycoerythrin beta-subunit] <=> (2R,3E)-phycoerythrobilin + apo-L-cysteinyl(84)-[C-phycoerythrin beta-subunit] (rxn52099)
apo-L-cysteinyl(84)-[C-phycoerythrin alpha-subunit] (cpd42108): reaction: phycoerythrobilin-L-cysteinyl(84)-[C-phycoerythrin alpha-subunit] <=> (2R,3E)-phycoerythrobilin + apo-L-cysteinyl(84)-[C-phycoerythrin alpha-subunit] (rxn52098)
apo-L-cysteinyl(84)-[R-phycocyanin alpha-subunit] (cpd42109): reaction: phycourobilin-L-cysteinyl(84)-[R-phycocyanin alpha-subunit] <=> (2R,3E)-phycoerythrobilin + apo-L-cysteinyl(84)-[R-phycocyanin alpha-subunit] (rxn52109)
phycocyanobilin-L-cysteinyl(84)-[C-phycocyanin beta-subunit] (cpd42110): reaction: phycocyanobilin-L-cysteinyl(84)-[C-phycocyanin beta-subunit] <=> (2R,3E)-phycocyanobilin + apo-L-cysteinyl(84)-[C-phycocyanin beta-subunit] (rxn52094)
phycocyanobilin-L-cysteinyl(84)-[phycoerythrocyanin beta-subunit] (cpd42111): reaction: phycocyanobilin-L-cysteinyl(84)-[phycoerythrocyanin beta-subunit] <=> (2R,3E)-phycocyanobilin + apo-L-cysteinyl(84)-[phycoerythrocyanin beta-subunit] (rxn52095)
phycocyanobilin-L-cysteinyl(84)-[allophycocyanin beta-subunit] (cpd42112): reaction: phycocyanobilin-L-cysteinyl(84)-[allophycocyanin beta-subunit] <=> (2R,3E)-phycocyanobilin + apo-L-cysteinyl(84)-[allophycocyanin beta-subunit] (rxn52097)
phycocyanobilin-L-cysteinyl(84)-[allophycocyanin alpha-subunit] (cpd42113): reaction: phycocyanobilin-L-cysteinyl(84)-[allophycocyanin alpha-subunit] <=> (2R,3E)-phycocyanobilin + apo-L-cysteinyl(84)-[allophycocyanin alpha-subunit] (rxn52096)
phycoerythrobilin-L-cysteinyl(84)-[C-phycoerythrin beta-subunit] (cpd42114): reaction: phycoerythrobilin-L-cysteinyl(84)-[C-phycoerythrin beta-subunit] <=> (2R,3E)-phycoerythrobilin + apo-L-cysteinyl(84)-[C-phycoerythrin beta-subunit] (rxn52099)
phycoerythrobilin-L-cysteinyl(84)-[C-phycoerythrin alpha-subunit] (cpd42115): reaction: phycoerythrobilin-L-cysteinyl(84)-[C-phycoerythrin alpha-subunit] <=> (2R,3E)-phycoerythrobilin + apo-L-cysteinyl(84)-[C-phycoerythrin alpha-subunit] (rxn52098)
apo-L-cysteinyl(155)-[C-phycocyanin beta-subunit] (cpd42116): reaction: phycocyanobilin-L-cysteinyl(155)-[C-phycocyanin beta-subunit] <=> (2R,3E)-phycocyanobilin + apo-L-cysteinyl(155)-[C-phycocyanin beta-subunit] (rxn52100)
apo-L-cysteinyl(155)-[phycoerythrocyanin beta-subunit] (cpd42117): reaction: phycocyanobilin-L-cysteinyl(155)-[phycoerythrocyanin beta-subunit] <=> (2R,3E)-phycocyanobilin + apo-L-cysteinyl(155)-[phycoerythrocyanin beta-subunit] (rxn52101)
phycocyanobilin-L-cysteinyl(155)-[C-phycocyanin beta-subunit] (cpd42118): reaction: phycocyanobilin-L-cysteinyl(155)-[C-phycocyanin beta-subunit] <=> (2R,3E)-phycocyanobilin + apo-L-cysteinyl(155)-[C-phycocyanin beta-subunit] (rxn52100)
phycocyanobilin-L-cysteinyl(155)-[phycoerythrocyanin beta-subunit] (cpd42119): reaction: phycocyanobilin-L-cysteinyl(155)-[phycoerythrocyanin beta-subunit] <=> (2R,3E)-phycocyanobilin + apo-L-cysteinyl(155)-[phycoerythrocyanin beta-subunit] (rxn52101)
apo-L-cysteinyl(84)-[phycoerythrocyanin alpha-subunit] (cpd42120): reaction: phycoviolobilin-L-cysteinyl(84)-[phycoerythrocyanin alpha-subunit] <=> (2R,3E)-phycocyanobilin + apo-L-cysteinyl(84)-[phycoerythrocyanin alpha-subunit] (rxn52102)
phycoviolobilin-L-cysteinyl(84)-[phycoerythrocyanin alpha-subunit] (cpd42121): reaction: phycoviolobilin-L-cysteinyl(84)-[phycoerythrocyanin alpha-subunit] <=> (2R,3E)-phycocyanobilin + apo-L-cysteinyl(84)-[phycoerythrocyanin alpha-subunit] (rxn52102)
phycocyanobilin-L-cysteinyl(84)-[C-phycocyanin alpha-subunit] (cpd42122): reaction: phycocyanobilin-L-cysteinyl(84)-[C-phycocyanin alpha-subunit] <=> (2R,3E)-phycocyanobilin + apo-L-cysteinyl(84)-[C-phycocyanin alpha-subunit] (rxn52103)
apo-L-cysteinyl(84)-[C-phycocyanin alpha-subunit] (cpd42123): reaction: phycocyanobilin-L-cysteinyl(84)-[C-phycocyanin alpha-subunit] <=> (2R,3E)-phycocyanobilin + apo-L-cysteinyl(84)-[C-phycocyanin alpha-subunit] (rxn52103)
phycourobilin-L-cysteinyl(84)-[R-phycocyanin alpha-subunit] (cpd42124): reaction: phycourobilin-L-cysteinyl(84)-[R-phycocyanin alpha-subunit] <=> (2R,3E)-phycoerythrobilin + apo-L-cysteinyl(84)-[R-phycocyanin alpha-subunit] (rxn52109)
[G-protein-coupled receptor] (cpd42125): reaction: ATP + [G-protein-coupled receptor] <=> ADP + H+ + [G-protein-coupled receptor]-phosphate (rxn48726)
[G-protein-coupled receptor]-phosphate (cpd42126): reaction: ATP + [G-protein-coupled receptor] <=> ADP + H+ + [G-protein-coupled receptor]-phosphate (rxn48726)
[translation elongation factor 2] (cpd42127): reaction: ATP + [translation elongation factor 2] <=> ADP + H+ + [translation elongation factor 2]-phosphate (rxn49409)
[translation elongation factor 2]-phosphate (cpd42128): reaction: ATP + [translation elongation factor 2] <=> ADP + H+ + [translation elongation factor 2]-phosphate (rxn49409)
L-alloisoleucyl-[CmaD peptidyl-carrier protein] (cpd42132): reaction: L-alloisoleucyl-[CmaA peptidyl-carrier protein] <=> L-alloisoleucyl-[CmaD peptidyl-carrier protein] (rxn52125)
[ribosomal protein S23]-L-proline (cpd42136): reaction: O2 + 2-Oxoglutarate + [ribosomal protein S23]-L-proline <=> CO2 + Succinate + [ribosomal protein S23]-trans-3-hydroxy-L-proline (rxn52155)
[ribosomal protein S23]-trans-3-hydroxy-L-proline (cpd42137): reaction: O2 + 2-Oxoglutarate + [ribosomal protein S23]-L-proline <=> CO2 + Succinate + [ribosomal protein S23]-trans-3-hydroxy-L-proline (rxn52155)
a 6-O-methyl-2'-deoxyguanosine in DNA (cpd42139): reaction: L-cysteinyl-[protein] + a 6-O-methyl-2'-deoxyguanosine in DNA <=> S-methyl-L-cysteinyl-[protein] + a 2'-deoxyguanosine in DNA (rxn49587)
N(4)-(beta-D-glucosyl)-L-asparaginyl-[protein] (cpd42142): reaction: UDP-glucose + L-asparaginyl-[protein] <=> UDP + H+ + N(4)-(beta-D-glucosyl)-L-asparaginyl-[protein] (rxn52191)
apo-[peptidyl-carrier protein] (cpd42144): reaction: CoA + apo-[peptidyl-carrier protein] <=> Adenosine 3-5-bisphosphate + H+ + holo-[peptidyl-carrier protein] (rxn52235)
(4Z)-hexadecenoyl-[ACP] (cpd42146): reaction: O2 + 2 H+ + hexadecanoyl-acp + 2 reduced [2Fe-2S]-[ferredoxin] <=> 2 H2O + 2 oxidized [2Fe-2S]-[ferredoxin] + (4Z)-hexadecenoyl-[ACP] (rxn50747)
S-(2E,6E)-farnesyl-L-cysteinyl-[protein] (cpd42149): reaction: Farnesyldiphosphate + L-cysteinyl-[protein] <=> PPi + S-(2E,6E)-farnesyl-L-cysteinyl-[protein] (rxn48827)
S-geranylgeranyl-L-cysteinyl-[protein] (cpd42150): reaction: geranylgeranyl diphosphate + L-cysteinyl-[protein] <=> PPi + S-geranylgeranyl-L-cysteinyl-[protein] (rxn49396)
(6Z)-hexadecenoyl-[ACP] (cpd42151): reaction: O2 + 2 H+ + hexadecanoyl-acp + 2 reduced [2Fe-2S]-[ferredoxin] <=> 2 H2O + 2 oxidized [2Fe-2S]-[ferredoxin] + (6Z)-hexadecenoyl-[ACP] (rxn52279)
5-hexynoyl-[ACP] (cpd42155): reaction: O2 + 2 H+ + 2 reduced [2Fe-2S]-[ferredoxin] + 5-hexenoyl-[ACP] <=> 2 H2O + 2 oxidized [2Fe-2S]-[ferredoxin] + 5-hexynoyl-[ACP] (rxn52311)
N(tele)-methyl-L-histidyl-[protein] (cpd42156): reaction: S-Adenosyl-L-methionine + L-histidyl-[protein] <=> S-Adenosyl-homocysteine + H+ + N(tele)-methyl-L-histidyl-[protein] (rxn49277)
a pseudouridine in 16S/18S rRNA (cpd42162): reaction: S-Adenosyl-L-methionine + a pseudouridine in 16S/18S rRNA <=> S-Adenosyl-homocysteine + H+ + an N(1)-methylpseudouridine in 16S/18S rRNA (rxn52330)
pseudouridine(1248) in human 18S rRNA (cpd42164): reaction: S-Adenosyl-L-methionine + pseudouridine(1248) in human 18S rRNA <=> S-Adenosyl-homocysteine + H+ + N(1)-methylpseudouridine(1248) in human 18S rRNA (rxn52333)
pseudouridine(914) in M. jannaschii 16S rRNA (cpd42166): reaction: S-Adenosyl-L-methionine + pseudouridine(914) in M. jannaschii 16S rRNA <=> S-Adenosyl-homocysteine + H+ + N(1)-methylpseudouridine(914) in M. jannaschii 16S rRNA (rxn52334)
N(1)-methylpseudouridine(914) in M. jannaschii 16S rRNA (cpd42167): reaction: S-Adenosyl-L-methionine + pseudouridine(914) in M. jannaschii 16S rRNA <=> S-Adenosyl-homocysteine + H+ + N(1)-methylpseudouridine(914) in M. jannaschii 16S rRNA (rxn52334)
[trehalose-6-phosphate synthase]-S-methyl-L-cysteine (cpd42168): reaction: S-Adenosyl-L-methionine + [trehalose-6-phosphate synthase]-L-cysteine <=> S-Adenosyl-homocysteine + H+ + [trehalose-6-phosphate synthase]-S-methyl-L-cysteine (rxn52352)
[trehalose-6-phosphate synthase]-L-cysteine (cpd42169): reaction: S-Adenosyl-L-methionine + [trehalose-6-phosphate synthase]-L-cysteine <=> S-Adenosyl-homocysteine + H+ + [trehalose-6-phosphate synthase]-S-methyl-L-cysteine (rxn52352)
trans-3-hydroxy-L-prolyl-[collagen] (cpd42171): reaction: O2 + 2-Oxoglutarate + L-prolyl-[collagen] <=> CO2 + Succinate + trans-3-hydroxy-L-prolyl-[collagen] (rxn49513)
trans-4-hydroxy-L-prolyl-[collagen] (cpd42172): reaction: O2 + 2-Oxoglutarate + L-prolyl-[collagen] <=> CO2 + Succinate + trans-4-hydroxy-L-prolyl-[collagen] (rxn49239)
O-sulfo-L-tyrosine-[protein] (cpd42173): reaction: 3-phosphoadenylylsulfate + L-tyrosyl-[protein] <=> Adenosine 3-5-bisphosphate + H+ + O-sulfo-L-tyrosine-[protein] (rxn49096)
2-thiouridine(34) in tRNA (cpd42184): reaction: ATP + Donor-H2 + S-sulfanyl-L-cysteinyl-[protein] + uridine(34) in tRNA <=> PPi + AMP + H+ + Sulfur-Acceptors + L-cysteinyl-[protein] + 2-thiouridine(34) in tRNA (rxn52389)
pseudouridine in 5S rRNA (cpd42185): reaction: uridine in 5S rRNA <=> pseudouridine in 5S rRNA (rxn52390)
uridine in 5S rRNA (cpd42186): reaction: uridine in 5S rRNA <=> pseudouridine in 5S rRNA (rxn52390)
5-taurinomethyluridine(34) in tRNA (cpd42187): reaction: ATP + Donor-H2 + S-sulfanyl-L-cysteinyl-[protein] + 5-taurinomethyluridine(34) in tRNA <=> PPi + AMP + H+ + Sulfur-Acceptors + L-cysteinyl-[protein] + 5-taurinomethyl-2-thiouridine(34) in tRNA (rxn52391)
5-taurinomethyl-2-thiouridine(34) in tRNA (cpd42188): reaction: ATP + Donor-H2 + S-sulfanyl-L-cysteinyl-[protein] + 5-taurinomethyluridine(34) in tRNA <=> PPi + AMP + H+ + Sulfur-Acceptors + L-cysteinyl-[protein] + 5-taurinomethyl-2-thiouridine(34) in tRNA (rxn52391)
N-terminal 5-oxo-L-prolyl-[peptide] (cpd42189): reaction: N-terminal L-glutaminyl-[peptide] <=> NH3 + N-terminal 5-oxo-L-prolyl-[peptide] (rxn49560)
N-terminal L-glutaminyl-[peptide] (cpd42195): reaction: N-terminal L-glutaminyl-[peptide] <=> NH3 + N-terminal 5-oxo-L-prolyl-[peptide] (rxn49560)
wybutosine(37) in tRNA(Phe) (cpd42196): reaction: CO2 + S-Adenosyl-L-methionine + 7-[(3S)-(3-amino-3-methoxycarbonyl)propyl]wyosine(37) in tRNA(Phe) <=> S-Adenosyl-homocysteine + 2 H+ + wybutosine(37) in tRNA(Phe) (rxn50611)
7-(2-hydroxy-3-amino-3-carboxypropyl)wyosine(37) in tRNA(Phe) (cpd42197): reaction: O2 + 2-Oxoglutarate + 7-[(3S)-3-amino-3-carboxypropyl]wyosine(37) in tRNA(Phe) <=> CO2 + Succinate + 7-(2-hydroxy-3-amino-3-carboxypropyl)wyosine(37) in tRNA(Phe) (rxn50738)
adenosine(1785)/adenosine(1786) in 18S rRNA (cpd42198): reaction: 4 S-Adenosyl-L-methionine + adenosine(1785)/adenosine(1786) in 18S rRNA <=> 4 S-Adenosyl-homocysteine + 4 H+ + N(6)-dimethyladenosine(1785)/N(6)-dimethyladenosine(1786) in 18S rRNA (rxn52481)
N(6)-dimethyladenosine(1785)/N(6)-dimethyladenosine(1786) in 18S rRNA (cpd42199): reaction: 4 S-Adenosyl-L-methionine + adenosine(1785)/adenosine(1786) in 18S rRNA <=> 4 S-Adenosyl-homocysteine + 4 H+ + N(6)-dimethyladenosine(1785)/N(6)-dimethyladenosine(1786) in 18S rRNA (rxn52481)
N(6)-dimethyladenosine(1914)/N(6)-dimethyladenosine(1915) in 18S rRNA (cpd42200): reaction: 4 S-Adenosyl-L-methionine + adenosine(1914)/adenosine(1915) in 18S rRNA <=> 4 S-Adenosyl-homocysteine + 4 H+ + N(6)-dimethyladenosine(1914)/N(6)-dimethyladenosine(1915) in 18S rRNA (rxn52482)